Organisms with evidence: Mycobacterium tuberculosis H37Rv, Staphylococcus aureus, Escherichia coli str. K-12 substr. MG1655, Staphylococcus haemolyticus
Source: MetaCyc

Reaction steps:
1. UDP-N-acetyl-α-D-glucosamine + phosphoenolpyruvate => UDP-N-acetyl-α-D-glucosamine-enolpyruvate + phosphate (EC 2.5.1.7)
   enzyme: UDP-N-acetylglucosamine enolpyruvyl transferase [Mycobacterium tuberculosis], encoded by murA (Rv1315)
   enzyme: UDP-N-acetylglucosamine 1-carboxyvinyltransferase [Staphylococcus aureus], encoded by murZ (SA1926), murA (SA1902); inhibited by fosfomycin
   enzyme: UDP-N-acetylglucosamine 1-carboxyvinyltransferase [Escherichia coli], encoded by murA (b3189); inhibited by fosfomycin (irreversible), bromoacetate (irreversible), UDP-N-acetyl-α-D-muramate (competitive), UDP-N-acetyl-α-D-glucosamine 3'-phosphate; located in cytosol
2. H+ + NADPH + UDP-N-acetyl-α-D-glucosamine-enolpyruvate => NADP+ + UDP-N-acetyl-α-D-muramate (EC 1.3.1.98)
   enzyme: UDP-N-acetylenolpyruvoylglucosamine reductase [Escherichia coli], encoded by murB (b3972); cofactors: FAD; activated by K+, ammonium; located in cytosol
   enzyme: UDP-N-acetylenolpyruvoylglucosamine reductase [Staphylococcus aureus], encoded by murB (P61431); cofactors: FAD; located in cytosol
   enzyme: UDP-N-acetylenolpyruvylglucosamine reductase [Mycobacterium tuberculosis], encoded by murB (B5AFK3)
3. L-alanine + UDP-N-acetyl-α-D-muramate + ATP => H+ + UDP-N-acetyl-α-D-muramoyl-L-alanine + phosphate + ADP (EC 6.3.2.8)
   enzyme: UDP-N-acetylmuramoyl--L-alanine ligase [Staphylococcus aureus], encoded by murC (O31211)
   enzyme: UDP-N-acetylmuramate--L-alanine ligase [Mycobacterium tuberculosis], encoded by murC (Rv2152c)
   enzyme: UDP-N-acetylmuramate—L-alanine ligase [Escherichia coli], encoded by murC (b0091); cofactors: Mn2+, Mg2+; inhibited by 3-chloro-L-alanine, β-fluoro-L-alanine, 3-nitrilo-L-alanine; located in cytosol
4. L-glutamate <=> D-glutamate (EC 5.1.1.3)
   enzyme: glutamate racemase [Staphylococcus haemolyticus], encoded by murI (P52974)
   enzyme: glutamate racemase [Mycobacterium tuberculosis], encoded by murI (Rv1338); inhibited by 3-chloro-D-alanine
   enzyme: glutamate racemase [Escherichia coli], encoded by murI (b3967); activated by UDP-N-acetyl-α-D-muramoyl-L-alanine
5. UDP-N-acetyl-α-D-muramoyl-L-alanine + D-glutamate + ATP => UDP-N-acetyl-α-D-muramoyl-L-alanyl-D-glutamate + phosphate + ADP + H+ (EC 6.3.2.9)
   enzyme: UDP-N-acetylmuramoylalanine--D-glutamate ligase [Staphylococcus aureus], encoded by murD (P0A091); activated by Mg2+ (allosteric), Co2+ (allosteric), Mn2+ (allosteric); located in cytosol
   enzyme: UDP-N-acetylmuramoyl-L-alanine—D-glutamate ligase [Escherichia coli], encoded by murD (b0088); cofactors: K+, Mg2+; inhibited by UDP-N-acetyl-α-D-muramoyl-L-alanyl-D-glutamate, dihydrouridine-diphosphate-N-acetylmuramoyl-L-alanyl-D-glutamate, phosphate; located in cytosol
   enzyme: UDP-N-acetylmuramoylalanine--D-glutamate ligase [Mycobacterium tuberculosis], encoded by murD (Rv2155c)
   follows step 3
6. UDP-N-acetyl-α-D-muramoyl-L-alanyl-D-glutamate + meso-diaminopimelate + ATP => H+ + UDP-N-acetyl-α-D-muramoyl-L-alanyl-γ-D-glutamyl-meso-2,6-diaminopimelate + phosphate + ADP (EC 6.3.2.13)
   enzyme: UDP-N-acetylmuramoyl-L-alanyl-D-glutamate--2,6-diaminopimelate ligase [Mycobacterium tuberculosis], encoded by murE (Rv2158c); cofactors: Mg2+
   enzyme: UDP-N-acetylmuramoyl-L-alanyl-D-glutamate—2,6-diaminopimelate ligase [Escherichia coli], encoded by murE (b0085); activated by K+, phosphate; inhibited by UDP-N-acetyl-α-D-muramate, 1-phospho-N-acetylmuramoyl-L-alanyl-D-glutamate, UDP-N-acetyl-α-D-muramoyl-L-alanine, UDP-N-acetyl-α-D-muramoyl-L-alanyl-γ-D-glutamyl-meso-2,6-diaminopimelate, N-acetylmuramate(alpha-methyl)-L-alanyl-D-glutamate, UDP-N-acetyl-α-D-glucosamine, UDP, N-acetylmuramate(beta-methyl)-L-alanyl-D-glutamate; located in cytosol
7. 2 D-alanine + ATP => H+ + D-alanyl-D-alanine + phosphate + ADP (EC 6.3.2.4)
   enzyme: D-alanine—D-alanine ligase [Escherichia coli], encoded by ddlB (b0092); inhibited by D-cycloserine (competitive), D-cycloserine phosphate, an aminoalkylphosphinate, D-alanyl-D-alanine (noncompetitive); located in cytosol
   enzyme: D-alanine:D-alanine ligase [Staphylococcus aureus], encoded by ddl (SACOL2074); inhibited by D-cycloserine (competitive)
   enzyme: D-alanine--D-alanine ligase [Mycobacterium tuberculosis], encoded by ddl (Rv2981c); activated by K+; inhibited by D-cycloserine (competitive)
   enzyme: D-alanine—D-alanine ligase [Escherichia coli], encoded by ddlA (b0381); inhibited by D-cycloserine (competitive), D-alanyl-D-alanine (noncompetitive), an aminoalkylphosphinate; located in cytosol
8. UDP-N-acetyl-α-D-muramoyl-L-alanyl-γ-D-glutamyl-meso-2,6-diaminopimelate + D-alanyl-D-alanine + ATP => H+ + UDP-N-acetyl-α-D-muramoyl-L-alanyl-γ-D-glutamyl-meso-2,6-diaminopimeloyl-D-alanyl-D-alanine + phosphate + ADP (EC 6.3.2.10)
   enzyme: D-alanyl-D-alanine-adding enzyme [Escherichia coli], encoded by murF (b0086); inhibited by a UDP-N-acetylmuramoyl-pentapeptide, a DDP-N-acetylmuramoyl-pentapeptide; located in cytosol
   enzyme: UDP-N-acetylmuramoyl-tripeptide--D-alanyl-D-alanine ligase [Mycobacterium tuberculosis], encoded by murF (Rv2157c); cofactors: Mg2+
   follows step 6

Genes (11): murA, murZ, murB, murC, murI, murD, murE, ddlB, ddl, ddlA, murF

The pathway described above is: UDP-N-acetylmuramoyl-pentapeptide biosynthesis I (meso-diaminopimelate containing)

Identifier: PWY-6387
Pathway class: UDP-N-Acetylmuramoyl-Pentapeptide Biosynthesis
Part of: peptidoglycan biosynthesis I (meso-diaminopimelate containing); peptidoglycan biosynthesis III (mycobacteria)
Linked pathways: D-alanine -> alanine racemization; UDP-N-acetyl-α-D-glucosamine -> UDP-N-acetyl-D-glucosamine biosynthesis I; L-glutamate -> L-glutamate biosynthesis I; meso-diaminopimelate -> L-lysine biosynthesis I; L-alanine -> L-alanine biosynthesis I
Expected taxonomic range: Bacteria
Key reactions: glutamate racemase; UDP-N-acetylmuramoyl-L-alanyl-D-glutamate-2,6-diaminopimelate ligase
